Organism: Homo sapiens
Source: CORUM
Cell line: HEK293T cells
Purification: coimmunoprecipitation
Reference: PMID 22927466

Subunits (4):
- DVL2 (dishevelled segment polarity protein 2): Segment polarity protein dishevelled homolog DVL-2
- INVS (inversin): Inversin
- NPHP4 (nephrocystin 4): Nephrocystin-4
- RPGRIP1L (RPGRIP1 like): Protein fantom

Complex: DVL2-INVS-NPHP4-RPGRIP1L complex
Functions: establishment of planar polarity; cilium assembly; ciliary base
